Curated chemical-gene interactions, Comparative Toxicogenomics Database
Organism: organism not stated

Effects on cell and tissue processes:
- the compound results in increased chemotaxis (PMID 21355602)

Compound: 13,14-dihydro-15-ketoprostaglandin D2 (MeSH C034832)
